Polyprenyl Metabolism in an organism that the file does not name
Subsystem of OptFlux repository model iCyn731, a genome-scale metabolic model of an organism that the file does not name. It holds 1 reaction and 1 gene.
The model file names no subsystems; reactions are grouped by the subsystem or pathway that their identifiers have in BiGG, VMH, KEGG or MetaCyc, so a group may be only a fragment of its pathway.

1. 2C-methyl-D-erythritol 2,4 cyclodiphosphate dehydratase
   NADH + 2-C-methyl-D-erythritol2-4-cyclodiphosphate -> H2O + NAD + 1-Hydroxy-2-methyl-2-butenyl 4-diphosphate  (cytosol)
   Genes: Cyan7425_3649